PICK1 (protein interacting with PRKCA 1)
Signalling relations curated in SPIKE. Organism: Homo sapiens.

Member of: PRKC (family)
Interacts with: ICA1 (IP) [PMID 16713569]; PRKCG (IP) [PMID 16713569]; DYNC1LI2 (IP) [PMID 16713569]; RFC4 (IP) [PMID 16713569]; GFI1 (IP) [PMID 16713569]; ARF1 (IP) [PMID 16713569]; COIL (IP) [PMID 16713569]; USP7 (IP) [PMID 16713569]; APTX (IP) [PMID 16713569]; ASIC1 (IP) [PMID 11802773, 16713569]; ATXN7L3 (Y2H) [PMID 16713569, 17145710]; UBQLN4 (IP) [PMID 16713569]; SACS (IP) [PMID 16713569]; PRLHR [PMID 11641419]; ARF3 (IP) [PMID 16713569]; CIC (IP) [PMID 16713569]; SLC6A4 (Y2H) [PMID 11343649]; SLC6A3 [PMID 11343649]; SLC6A2 (IP) [PMID 11343649]; ASIC2 (IP) [PMID 11739374, 11802773, 16713569]; GFI1B (IP) [PMID 16713569]; ATXN3 (IP) [PMID 16713569]; FXN (IP) [PMID 16713569]; ATXN7 (IP) [PMID 16713569]